Reaction: 8 NADH (MNXM10) + 9 acetyl-CoA (MNXM1104266) + NADP(+) (MNXM5) + 7 H2O2 (MNXM732620) = 8 CoA (MNXM727276) + 7 O2 (MNXM735438) + NADPH (MNXM738702) + 8 NAD(+) (MNXM8) + Octadecynoyl-CoA (MNXM90369) + 8 H2O (WATER)
Not balanced or not checked.
Compounds:
- NADH (MNXM10; chebi:57945), C21H27N7O14P2, charge -2, SMILES NC(=O)C1=CN([C@@H]2O[C@H](COP(=O)([O-])OP(=O)([O-])OC[C@H]3O[C@@H](N4C=NC5=C4N=CN=C5N)[C@H](O)[C@@H]3O)[C@@H](O)[C@H]2O)C=CC1
- acetyl-CoA (MNXM1104266; chebi:57288), C23H34N7O17P3S, charge -4, SMILES CC(=O)SCCNC(=O)CCNC(=O)[C@H](O)C(C)(C)COP(=O)([O-])OP(=O)([O-])OC[C@H]1O[C@@H](N2C=NC3=C2N=CN=C3N)[C@H](O)[C@@H]1OP(=O)([O-])[O-]
- NADP(+) (MNXM5; chebi:58349), C21H25N7O17P3, charge -3, SMILES NC(=O)C1=CC=C[N+]([C@@H]2O[C@H](COP(=O)([O-])OP(=O)([O-])OC[C@H]3O[C@@H](N4C=NC5=C4N=CN=C5N)[C@H](OP(=O)([O-])[O-])[C@@H]3O)[C@@H](O)[C@H]2O)=C1
- H2O2 (MNXM732620; chebi:16240), H2O2, charge 0, SMILES [H]OO[H]
- CoA (MNXM727276; chebi:57287), C21H32N7O16P3S, charge -4, SMILES CC(C)(COP(=O)([O-])OP(=O)([O-])OC[C@H]1O[C@@H](N2C=NC3=C2N=CN=C3N)[C@H](O)[C@@H]1OP(=O)([O-])[O-])[C@@H](O)C(=O)NCCC(=O)NCCS
- O2 (MNXM735438; chebi:15379), O2, charge 0, SMILES O=O
- NADPH (MNXM738702; chebi:57783), C21H26N7O17P3, charge -4, SMILES NC(=O)C1=CN([C@@H]2O[C@H](COP(=O)([O-])OP(=O)([O-])OC[C@H]3O[C@@H](N4C=NC5=C4N=CN=C5N)[C@H](OP(=O)([O-])[O-])[C@@H]3O)[C@@H](O)[C@H]2O)C=CC1
- NAD(+) (MNXM8; chebi:57540), C21H26N7O14P2, charge -1, SMILES NC(=O)C1=CC=C[N+]([C@@H]2O[C@H](COP(=O)([O-])OP(=O)([O-])OC[C@H]3O[C@@H](N4C=NC5=C4N=CN=C5N)[C@H](O)[C@@H]3O)[C@@H](O)[C@H]2O)=C1
- Octadecynoyl-CoA (MNXM90369; seedM:cpd15272)
- H2O (WATER; mnx:WATER), H2O, charge 0, SMILES [H]O[H]

The same reaction in each source database:
- ModelSEED: 8 H2O + 8 NAD + NADPH + 7 O2 + 8 CoA + Octadecynoyl-CoA = 8 NADH + NADP + 9 Acetyl-CoA + 7 H2O2 + 8 H+

Names: Fatty acid oxidation; FAO182p_even/odd; Fatty acid oxidation (double bond on even and odd num. carbon)

Source identifiers: ModelSEED rxn09465
MetaNetX MNXR136045
